Cadmium
Chlorocebus aethiops, Comparative Toxicogenomics Database, MeSH D002104

Cadmium results in increased expression of mRNA:
- DNAJB1, HSP90AA1, HSPA1A, HSPD1, HSPE1, MT2A (PMID 11985888)
